A glycan

Pathways
  Teichoic acid biosynthesis (map00552)

Name of this glycan: Polyglycerolphosphate lipoteichoic acid
KEGG glycan G13190
Also called: (DAG)1 (Gal)1 (Glc)1 (Gro)2 (*)1 (P)2
